AHCTF1: pathway-derived functional interactions
Reactome functional interaction network. Organism: Homo sapiens.

- AHCTF1 is acted on by [catalysis, same complex, shared input] PLK1.
- AHCTF1 is acted on by [catalysis] CCNB1, CCNB2, CDK1, ESPL1.
- AHCTF1 is functionally linked, without direction, to [same complex, same reaction, shared input] CDC42, DIAPH2.
- AHCTF1 is functionally linked, without direction, to [same complex, shared input] AURKB, B9D2, BIRC5, BUB1, BUB1B, BUB3, CDC20, CDCA5, CDCA8, CENPA, CENPC, CENPE, CENPF, CENPH, CENPI, CENPK, CENPL, CENPM, CENPN, CENPO, CENPP, CENPQ, CENPS, CENPT, CENPU, CKAP5, CLASP1, CLASP2, CLIP1, DSN1, DYNC1H1, DYNC1I1, DYNC1I2, DYNC1LI1, DYNC1LI2, DYNLL1, DYNLL2, EML4, ERCC6L, INCENP, ITGB3BP, KIF18A, KIF2A, KIF2B, KIF2C, KNL1, KNTC1, MAD1L1, MAD2L1, MAPRE1, MIS12, NDC1, NDC80, NDE1, NDEL1, NSL1, NUDC, NUF2, NUP107, NUP133, NUP155, NUP160, NUP188, NUP205, NUP35, NUP37, NUP43, NUP54, NUP58, NUP62, NUP85, NUP93, NUP98, PAFAH1B1, PDS5A, PDS5B, PMF1, POM121, PPP1CC, RAD21, RANBP2, RANGAP1, RCC2, RPS27, SEC13, SEH1L, SGO1, SGO2, SKA1, SKA2, SMC1A, SMC3, SPC24, SPC25, SPDL1, STAG1, STAG2, TAOK1, WAPL, XPO1, ZW10, ZWILCH, ZWINT.